Text mining of the figure suggests these Homo sapiens genes: JARID2, SERINC3, RNF144A, CENPO, GFPT2, MCM5, E2F2, ORC6, E2F7, DUSP2, MCM10, WDR76, PELI1, CDCA4, PKP1, PTX3, KRT17, CCDC14

Caption: The relationships between the cellular signal pathways in HAdV-36 infected human muscle cells. NFκB pathway, cross-talking between signaling, E2F and MCM pathways. stands for indirect interaction, and is direct interaction between signaling pathways. Beneath each gene, up number is fold change and bottom number is P value. Dark user input molecule that is upregulated (a positive [+] expression value) and whose expression value meets the user defined cutoff. Light user input molecule that is downregulated (a negative [−] expression value) and whose expression value meets the user defined cut-off.
Paper: Gene Expression Profile in Human Skeletal Muscle Cells Infected With Human Adenovirus Type 36. Zhong Q. Wang, et al. J Med Virol. ;84(8):1254-1266. PMC3962840, Figure 5
Pathway figure: Relationships between the cellular signal pathways in HAdV-36 infected human muscle cells
